Equation: 2 Fe(III)-[cytochrome c2] + dimethyl sulfide + H2O = 2 Fe(II)-[cytochrome c2] + dimethyl sulfoxide + 2 H(+)
Left side:
- 2 x Fe(III)-[cytochrome c2]: GENERIC:10429; reactive part Fe(3+) (CHEBI:29034)
- dimethyl sulfide: CHEBI:17437; formula C2H6S, charge 0; SMILES CSC
- H2O [water]: CHEBI:15377; formula H2O, charge 0; SMILES O
Right side:
- 2 x Fe(II)-[cytochrome c2]: GENERIC:10430; reactive part Fe(2+) (CHEBI:29033)
- 2 x H(+) [hydron]: CHEBI:15378; formula H, charge 1; SMILES [H+]
- dimethyl sulfoxide: CHEBI:28262; formula C2H6OS, charge 0; SMILES CS(C)=O
Reaction SMILES (left to right): [Fe+3].[Fe+3].CSC.[H]O[H]>>[Fe+2].[Fe+2].CS(C)=O.[H+].[H+]
Status: approved, chemically balanced.

Enzymes curated in Swiss-Prot (1 proteins, 1 organisms):
- Rhodovulum sulfidophilum (Rhodobacter sulfidophilus): ddhA (Q8GPG4; experimental; PMID:8706745)

Literature: PMID:8706745, PMID:12067345

Enzyme classification: EC 1.8.2.4, dimethyl sulfide:cytochrome c2 reductase
Cross-references: MetaCyc RXN-9763; KEGG R09500
Rhea entry RHEA:30227.
